1,2-di-(9Z,12Z-octadecadienoyl)-sn-glycero-3-phosphocholine + 1-(9Z-octadecenoyl)-sn-glycero-3-phosphocholine = 1-(9Z)-octadecenoyl-2-(9Z,12Z)-octadecadienoyl-sn-glycero-3-phosphocholine + 1-(9Z,12Z)-octadecadienoyl-sn-glycero-3-phosphocholine
Rhea reaction RHEA:67432

Participants:
- 1,2-di-(9Z,12Z-octadecadienoyl)-sn-glycero-3-phosphocholine [1,2-di-[(9Z,12Z)-octadecadienoyl]-sn-glycero-3-phosphocholine]: CHEBI:42027; formula C44H80NO8P, charge 0; SMILES CCCCC/C=C\C/C=C\CCCCCCCC(=O)OC[C@H](COP(=O)([O-])OCC[N+](C)(C)C)OC(=O)CCCCCCC/C=C\C/C=C\CCCCC
- 1-(9Z-octadecenoyl)-sn-glycero-3-phosphocholine [1-O-oleoyl-sn-glycero-3-phosphocholine]: CHEBI:28610; formula C26H52NO7P, charge 0; SMILES CCCCCCCC/C=C\CCCCCCCC(=O)OC[C@@H](O)COP(=O)([O-])OCC[N+](C)(C)C
- 1-(9Z)-octadecenoyl-2-(9Z,12Z)-octadecadienoyl-sn-glycero-3-phosphocholine [1-oleoyl-2-linoleoyl-sn-glycero-3-phosphocholine]: CHEBI:74670; formula C44H82NO8P, charge 0; SMILES CCCCC/C=C\C/C=C\CCCCCCCC(=O)O[C@H](COC(=O)CCCCCCC/C=C\CCCCCCCC)COP(=O)([O-])OCC[N+](C)(C)C
- 1-(9Z,12Z)-octadecadienoyl-sn-glycero-3-phosphocholine [1-linoleoyl-sn-glycero-3-phosphocholine]: CHEBI:28733; formula C26H50NO7P, charge 0; SMILES CCCCC/C=C\C/C=C\CCCCCCCC(=O)OC[C@@H](O)COP(=O)([O-])OCC[N+](C)(C)C
Reaction SMILES (left to right): CCCCC/C=C\C/C=C\CCCCCCCC(=O)OC[C@H](COP(=O)([O-])OCC[N+](C)(C)C)OC(=O)CCCCCCC/C=C\C/C=C\CCCCC.CCCCCCCC/C=C\CCCCCCCC(=O)OC[C@@H](O)COP(=O)([O-])OCC[N+](C)(C)C>>CCCCC/C=C\C/C=C\CCCCCCCC(=O)O[C@H](COC(=O)CCCCCCC/C=C\CCCCCCCC)COP(=O)([O-])OCC[N+](C)(C)C.CCCCC/C=C\C/C=C\CCCCCCCC(=O)OC[C@@H](O)COP(=O)([O-])OCC[N+](C)(C)C
Status: approved, chemically balanced.

Enzymes curated in Swiss-Prot (1 proteins, 1 organisms):
- Drosophila melanogaster (Fruit fly): Taz, Tafazzin (Q9V6G5; physiological direction left-to-right and right-to-left; experimental; PMID:22941046)

Literature: PMID:22941046
